Pathway figure: Social defeat stress causes depression-like behavior with metabolite changes in the prefrontal cortex of rats
Paper: Social defeat stress causes depression-like behavior with metabolite changes in the prefrontal cortex of rats. Yi-Yun Liu, et al. PLoS One. 2017;12(4):e0176725. PMC5409051, F5
Candidate Homo sapiens genes, from OCR of the figure and alias matching: SLC37A4, DAGLA, ANGPT4, CERS4, INSRR, PMP2, PLA2G4C, ACD, UNK, GSTP1

Caption: The network “Hereditary Disorder, Neurological Disease, Lipid Metabolism” was the most significantly altered network between socially defeated group (n = 9) and control group (n = 8), with a score of 26. The network includes 10 out of the 25 metabolites uploaded on the Ingenuity Pathway Analysis reference database. These metabolites are functionally related and have a role in the same network centred on NF-κB, MAPK and AKT signaling cascade. Red indicates metabolites that were upregulated, while green indicates metabolites that were downregulated, in the social defeat group compared with the control group.
